SVIL (supervillin)
Homo sapiens, PhosphoSitePlus regulatory sites

Protein type: Actin-binding; Contractile; Motility/polarity/chemotaxis; Nuclear receptor co-regulator
UniProt: O95425

Modified sites with a known effect (2):
- S238 phosphorylation: SFSGRDSsFTEVPRS | function: molecular association, regulation; intracellular localization; phosphorylation | process: cell cycle regulation | protein binding: PRC1 (induced) | note: inhibits aberrant furrowing, activates myosin II ;  plays a role in cytokinesis | PMID 23750008
- S245 phosphorylation: SFTEVPRsPKHAHSS | function: phosphorylation | process: cell cycle regulation | note: induces RLC phosphorylation | PMID 36576983
